Organism: Homo sapiens
Source: CORUM
Cell line: HEK293 cells
Purification: coimmunoprecipitation
Reference: PMID 23955340

Subunits (2):
- DZIP1 (DAZ interacting zinc finger protein 1): Cilium assembly protein DZIP1
- GLI3 (GLI family zinc finger 3): Transcriptional activator GLI3

Complex: DZIP1-GLI3 complex
Functions: smoothened signaling pathway; cilium assembly
